Glutamatergic synapse (path:hsa04724) pathway mapping of the protein targets of DPCs: The location of protein targets of DPCs in the KEGG pathway hsa04724 is represented in yellow and red coloured boxes, red ones are specific to mGluRs
Insights about multi-targeting and synergistic neuromodulators in Ayurvedic herbs against epilepsy: integrated computational studies on drug-target and protein-protein interaction networks. Neha Choudhary, et al. Sci Rep. 2019;9:10565. PMC6646331, Figure 5

(a) Glutamatergic synapse (path:hsa04724) pathway mapping of the protein targets of DPCs: The location of protein targets of DPCs in the KEGG pathway hsa04724 is represented in yellow and red coloured boxes, red ones are specific to mGluRs. Reprinted with permission from Kyoto Encyclopedia of Genes and Genome, https://www.kegg.jp/kegg/kegg1.html. (b) Sub-network of mGluRs and their regulatory DPCs: Green coloured nodes of the network correspond to 11 DPCs (PC146, PC161, PC163, PC179, PC461, PC496, PC501, PC620, PC650, PC708 and PC743) that possess the tendency to regulate 8 classes of mGluRs (Red coloured circular nodes). The binding energy values (kcal/mol) of the mGluRs and their regulatory DPCs are represented along with their corresponding edges in the network. For docking studies, the structure of mGluR6, mGluR4 and mGluR8 were modelled using PHYRE2 while for others they were obtained from RCSB-PDB with following PDB-IDs: 3KS9 (mGluR1), 4XAS (mGluR2), 6B7H (mGluR3), 3LMK (mGluR5) and 3MQ4 (mGluR7). (c) The interaction analysis of the mGluRs and their regulatory DPCs: Docked complexes with the best binding energy values are analysed for the hydrophobic interactions as well as hydrogen bonded residues using Ligplot+. The ligplots enclosed in boxes are the representative cases of multi-targeting and synergistic actions of selected phytochemicals respectively. Protein residues represented along the arcs are involved in the hydrophobic interactions whereas the residues involved in the hydrogen bonding are represented using dashed lines. The PC620 is shown to possess much negative binding energy compared to the other 10 DPCs and the interaction analysis highlights the importance of the acetamide group (-NHCOCH3) in the interaction.

Candidate Homo sapiens genes, from OCR of the figure and alias matching: GLO1, BAAT, AR, GLA, ARG1, TH
